Protein: Nek1 (NIMA (never in mitosis gene a)-related expressed kinase 1)
Species: Mus musculus
Database: PhosphoSitePlus regulatory sites
Protein type: EC 2.7.11.1; KINASE; Kinase, protein; Protein kinase, Other; Protein kinase, Ser/Thr (non-receptor)
UniProt: P51954

Modified sites with a known effect (1):
- T141 phosphorylation: IFLTKDGtVQLGDFG | domain Pkinase | function: enzymatic activity, induced | process: cell cycle regulation; carcinogenesis, induced; DNA repair, induced; cell growth, induced; apoptosis, induced; transcription, induced | PMID 30928383
